Glycolysis / Gluconeogenesis - Dolosigranulum pigrum in Dolosigranulum pigrum
Subsystem of iDPM21RW: Model of Dolosigranulum pigrum 83VPs KB5 (BioModels MODEL2012220003), a genome-scale metabolic model of Dolosigranulum pigrum. It holds 9 reactions and 9 genes.

1. Enolase (ENO), EC 4.2.1.11
   D-Glycerate 2-phosphate ⇌ H2O + Phosphoenolpyruvate  (cytosol)
   Genes: WP_004634487.1

2. Pyruvate kinase (PYK), EC 2.7.1.40
   ADP + H+ + Phosphoenolpyruvate → ATP + Pyruvate  (cytosol)
   Genes: WP_004635767.1

3. L-lactate dehydrogenase (LDH_L), EC 1.1.1.27
   L-Lactate + NAD+ ⇌ H+ + NADH + Pyruvate  (cytosol)
   Genes: WP_004635074.1

4. Phosphoglycerate mutase (PGM), EC 5.4.2.11, 5.4.2.1, 5.4.2.12
   D-Glycerate 2-phosphate ⇌ 3-Phospho-D-glycerate  (cytosol)
   Genes: WP_111949258.1

5. Phosphoglycerate kinase (PGK), EC 2.7.2.3
   3-Phospho-D-glycerate + ATP ⇌ 3-Phospho-D-glyceroyl phosphate + ADP  (cytosol)
   Genes: WP_077862160.1

6. Glyceraldehyde-3-phosphate dehydrogenase (GAPD), EC 1.2.1.59, 1.2.1.12
   Glyceraldehyde 3-phosphate + NAD+ + Phosphate ⇌ 3-Phospho-D-glyceroyl phosphate + H+ + NADH  (cytosol)
   Genes: WP_004634496.1

7. Triose-phosphate isomerase (TPI), EC 5.3.1.1
   Dihydroxyacetone phosphate ⇌ Glyceraldehyde 3-phosphate  (cytosol)
   Genes: WP_077863339.1 or WP_143333117.1

8. Alcohol dehydrogenase  reverse rxn  acetaldehyde   ethanol (ALCD2ir), EC 1.1.1.71, 1.1.1.1
   Acetaldehyde + H+ + NADH → Ethanol + NAD+  (cytosol)
   Genes: WP_111952043.1

9. Alcohol dehydrogenase (ethanol) (ALCD2x), EC 1.1.1.71, 1.1.1.1
   Ethanol + NAD+ ⇌ Acetaldehyde + H+ + NADH  (cytosol)
   Genes: WP_111952043.1

Genes: WP_111952043.1, WP_004634487.1, WP_004634496.1, WP_004635074.1, WP_077862160.1, WP_111949258.1, WP_004635767.1, WP_077863339.1, WP_143333117.1